TrpR regulon
Shewanella woodyi ATCC 51908, RegPrecise 3

Biological process: Aromatic amino acid metabolism
Effector: Tryptophan
Regulator family: TrpR
Regulator locus tag: Swoo_1267
Regulog: TrpR - Shewanellaceae
Regulator type: Transcription factor
Regulation mode: repressor
Size: 3 genes in 2 operons
Method: comparative genomics reconstruction; positions are relative to the first gene's start codon

Regulated operons:
- trpR. Site: TGTAATGGAGAGGCAGTACA at -81 (score 5.6). Genes: trpR (Swoo_1267): Trp operon repressor.
- aroF-tyrA. Site: TGTAATGGTGTAGCATTACA at -106 (score 6.7). Genes: aroF (Swoo_1258): 2-keto-3-deoxy-D-arabino-heptulosonate-7-phosphate synthase (EC 2.5.1.54); tyrA (Swoo_1259): Chorismate mutase I (EC 5.4.99.5) / Cyclohexadienyl dehydrogenase (EC 1.3.1.12)(EC 1.3.1.43).
